Organism: Homo sapiens
Source: TopDB, topology

Members (6):
C8A, C8B, C9, GSDMD, TOMM40, VDAC1

Category: Membins